adrb1 (ZFIN:ZDB-GENE-081022-145)
GO-CAM causal activity model. Organism: Danio rerio.

Annotated activities:
- adrb1 acts causally upstream of or within regulation of heart rate [mutant phenotype: PMID 21490253]